Organism: Mus musculus

Receptors in cell-cell communication lists:
Egfr (Epidermal growth factor receptor): listed by Baccin 2020, Cain 2020, ConnectomeDB2025, LIANA mouse consensus, OmniPath ligrecextra, Skelly 2018; inferred from the human pair; GrowthFactor; ecm ligand; curators' verdict: correct; PMID 19804359
Vtn (Vitronectin): listed by NicheNet v1; predicted

Ligand: Efemp1
Protein name: EGF-containing fibulin-like extracellular matrix protein 1